MNXR182698: Enoyl-[acyl-carrier-protein] reductase [NADH]

Reaction: NADP(+) + a stearoyl-[acp] = (2E)-Octadecenoyl-[acp] + NADPH
Not balanced or not checked.
Compounds:
- NADP(+) (MNXM5; chebi:58349), C21H25N7O17P3, charge -3, SMILES NC(=O)C1=CC=C[N+]([C@@H]2O[C@H](COP(=O)([O-])OP(=O)([O-])OC[C@H]3O[C@@H](N4C=NC5=C4N=CN=C5N)[C@H](OP(=O)([O-])[O-])[C@@H]3O)[C@@H](O)[C@H]2O)=C1
- a stearoyl-[acp] (MNXM6439; metacycM:Stearoyl-ACPs), C32H59N3O9PS*2, charge -1, SMILES [*]N[C@@H](COP(=O)([O-])OCC(C)(C)[C@@H](O)C(=O)NCCC(=O)NCCSC(=O)CCCCCCCCCCCCCCCCC)C([*])=O
- (2E)-Octadecenoyl-[acp] (MNXM728719; seedM:cpd14940)
- NADPH (MNXM738702; chebi:57783), C21H26N7O17P3, charge -4, SMILES NC(=O)C1=CN([C@@H]2O[C@H](COP(=O)([O-])OP(=O)([O-])OC[C@H]3O[C@@H](N4C=NC5=C4N=CN=C5N)[C@H](OP(=O)([O-])[O-])[C@@H]3O)[C@@H](O)[C@H]2O)C=CC1

The same reaction in each source database:
- ModelSEED rxn39060 (Enoyl-[acyl-carrier-protein] reductase [NADH]; FAS1_8_2): NADPH + H+ + (2E)-Octadecenoyl-[acp] = NADP + Stearoyl-[acyl-carrier protein]
